Methionine and cysteine metabolism in Pseudomonas aeruginosa PAO1
Subsystem of Published model iMO1056, a genome-scale metabolic model of Pseudomonas aeruginosa PAO1. It holds 2 reactions and 2 genes.
The model file names no subsystems; reactions are grouped by the subsystem or pathway that their identifiers have in BiGG, VMH, KEGG or MetaCyc, so a group may be only a fragment of its pathway.

1. adenosylhomocysteinase
   S-Adenosyl-L-homocysteine + H2O <=> Adenosine + L-Homocysteine  (cytosol)
   Genes: sahH

2. 5-methyltetrahydropteroyltriglutamate-homocysteine S-methyltransferase
   5-Methyltetrahydropteroyltri-L-glutamate + L-Homocysteine => L-Methionine + Tetrahydropteroyltri-L-glutamate  (cytosol)
   Genes: metE